A mathematical model

Component reversal_potentials
  E_Na = R * T / F * ln(Nao / Nai)
  E_Ca = R * T / (2 * F) * ln(Cao / Cai)
  E_K = R * T / F * ln(Ko / Ki)
  E_Cl = R * T / F * ln(Cli / Clo)
Component delayed_rectifier_K_current
  values: g_Kdr = 0.035 microS, gamma_KSS = 0.15
  i_Kdr = g_Kdr * (gamma_KSS + (xi1 + xi2) * (1 - gamma_KSS)) * xa^2 * (V - E_K)
Component delayed_rectifier_K_current_xa_gate
  values: xa = 0.001
  d(xa)/dtime = (xa_infinity - xa) / tau_xa
  xa_infinity = 1 / (1 + exp((5.5 - V) / 6))
  tau_xa = 0.003262 - 3.552e-05 * V
Component delayed_rectifier_K_current_xi1_gate
  values: xi1 = 0, tau_xi1 = 0.25 second
  d(xi1)/dtime = (xi1_infinity - xi1) / tau_xi1
  xi1_infinity = 1 / (1 + exp((V + 4.3) / 7.5))
Component delayed_rectifier_K_current_xi2_gate
  values: xi2 = 0, tau_xi2 = 1.98 second
  d(xi2)/dtime = (xi2_infinity - xi2) / tau_xi2
  xi2_infinity = 1 / (1 + exp((V + 4.3) / 7.5))
Component L_type_Ca_current
  values: P_CaL = 0.003 nanoA per millimolar, V_surf = 150 millivolt
  i_CaL = 4 * P_CaL * d * f * ICaL_perm2
  ICaL_perm2 = ICaL_perm1 * (Cai * exp(V_surf / (0.5 * R * T / F)) - Cao * exp((-(V - V_surf)) / (0.5 * R * T / F)))
  ICaL_perm1 = (V - V_surf) * F / (R * T * (1 - exp((-(V - V_surf)) * 2 * F / (R * T))))
Component L_type_Ca_current_d_gate
  values: d = 0
  alpha_d = 30 * (V + 18) / (1 - exp((-0.25) * (V + 18)))
  beta_d = 12 * (V + 18) / (exp(0.1 * (V + 18)) - 1)
  d(d)/dtime = alpha_d - (alpha_d + beta_d) * d
Component L_type_Ca_current_f_gate
  values: f = 1, tau_f = 0.0173 second
  f_infinity = 1 / (1 + exp((23 + V) / 6.6))
  d(f)/dtime = (f_infinity - f) / tau_f
Component Ca_activated_K_current
  values: g_KCa = 2.45 microS
  i_KCa = g_KCa * xCa1 * B * (V - E_K)
Component Ca_activated_K_current_xCa1_gate
  values: xCa1 = 1, tau_xCa1 = 1 second, alpha = 280 per second, beta = 480 per second
  d(xCa1)/dtime = (xCa1_infinity - xCa1) / tau_xCa1
  xCa1_infinity = (Cai^2 + K4 * Cai) / (Cai^2 + K4 * Cai * (1 + alpha / beta) + K4 * K2 * alpha / beta)
  K4 = 1.25e-05 * exp((-1.99) * V * F / (R * T))
  K2 = 0.000275 * exp((-1.51) * V * F / (R * T))
Component Ca_activated_K_current_B_gate
  values: B = 0.001
  K1 = 0.85 * exp(0.04 * V)
  K_1 = 0.24 * exp((-0.012) * V)
  d(B)/dtime = {K1 * Cai * xCa1 - K_1 * B if Cai >= 0.1; otherwise 1}
Component Ca_activated_Cl_current
  values: g_Cl = 0.01 microS, CaCT = 0.0005 millimolar, h = 3
  i_ClCa = g_Cl * (V - E_Cl) * 1 / (1 + (CaCT / Cai)^h)
Component nonspecific_cationic_current
  values: P_nsCa = 1.75e-07 nanoA per millimolar mole per C, Km_nsCa = 0.0012 millimolar
  i_cationic = i_nsNa + i_nsK + i_nsCa
  i_nsNa = ns * alpha_Ca * P_nsCa * V * F^2 / (R * T) * (0.75 * Nai * exp(V * F / (R * T)) - 0.75 * Nao) / (exp(V * F / (R * T)) - 1)
  i_nsK = ns * alpha_Ca * P_nsCa * V * F^2 / (R * T) * (0.75 * Ki * exp(V * F / (R * T)) - 0.75 * Ko) / (exp(V * F / (R * T)) - 1)
  i_nsCa = ns * alpha_Ca * P_nsCa * 4 * V * F^2 / (R * T) * (1.5 * Cai * exp(V * F / (R * T)) - 1.5 * Cao) / (exp(V * F / (R * T)) - 1)
  alpha_Ca = 1 / (1 + (Km_nsCa / Cai)^3)
Component nonspecific_cationic_current_ns_gate
  values: ns = 1
  ns_infinity = 1 / (1 + exp((V - 69.8) / (-11.9)))
  d(ns)/dtime = (ns_infinity - ns) / tau_ns
  tau_ns = 0.20025 - 0.00089875 * V
Component Ca_pump_current
  values: i_pCamax = 1.15 nanoA, Kmp_Ca = 0.05 millimolar
  i_pCa = i_pCamax * Cai / (Kmp_Ca + Cai)
Component Na_K_pump_current
  values: i_NaKmax = 0.7 nanoA, Km_Na = 40 millimolar, Km_K = 1 millimolar
  i_NaK = i_NaKmax * Ko / (Ko + Km_K) * Nai / (Nai + Km_Na)
Component Ca_background_current
  values: g_bCa = 1.194e-05 microS
  i_bCa = g_bCa * (V - E_Ca)
Component K_background_current
  values: g_bK = 0.008729 microS
  i_bK = g_bK * (V - E_K)
Component Na_background_current
  values: g_bNa = 0.003263 microS
  i_bNa = g_bNa * (V - E_Na)
Component membrane
  values: V = -60 millivolt, cap = 2e-05 microF
  d(V)/dtime = (-1) / cap * (i_CaL + i_Kdr + i_KCa + i_ClCa + i_cationic + i_NaK + i_pCa + i_bCa + i_bK + i_bNa)
Component model_parameters
  values: R = 8314.47 millijoule per mole kelvin, T = 310 kelvin, F = 96485.3 coulomb per mole, Nai = 12 millimolar, Nao = 130 millimolar, Cao = 2 millimolar, Ki = 150 millimolar, Ko = 5 millimolar, Cli = 55 millimolar, Clo = 140 millimolar, A = 0.0008 millimolar, B = 8e-05 millimolar, C = 0.00012 millimolar, x1 = 15 second, x2 = 0.8 second, ds = 30 second, p = 0.4 second, n = 0.2 second, t36 = 1.5 second
  Cai = C + upeak + peak + plat
  upeak = {up if time < x1 + x2; otherwise 0}
  up = {0 if time < x1; otherwise (time - x1) * A / x2}
  peak = {0 if time < x0; otherwise A * exp((-(time - x0)) / t36)}
  x0 = x1 + x2
  plat = B / (1 + exp((time - (x1 + p + ds)) / n)) - B / (1 + exp((time - (x1 + p)) / n))

This is Model Status (CellML model, repository ModelEngineering/ExplorerSB).

Publication: PMID 15982722

This CellML model runs in both COR and PCEnv however the model does not replicate the published results. The units have been checked and are consistent. The original model author is working with us on the process of curation and we soon hope to have the CellML model running to replicate the published results.
Abstract: Airway myocytes are the primary effectors of airway reactivity which modulates airway resistance and hence ventilation. Stimulation of airway myocytes results in an increase in the cytosolic Ca2+ concentration ([Ca2+]i) and the subsequent activation of the contractile apparatus. Many contractile agonists, including acetylcholine, induce [Ca2+]i increase via Ca2+ release from the sarcoplasmic reticulum through InsP3 receptors. Several models have been developed to explain the characteristics of InsP3-induced [Ca2+]i responses, in particular Ca2+ oscillations. The article reviews the modelling of the major structures implicated in intracellular Ca2+ handling, i.e., InsP3 receptors, SERCAs, mitochondria and Ca2+-binding cytosolic proteins. We developed theoretical models speciﬁcally dedicated to the airway myocyte which include the major mechanisms responsible for intracellular Ca2+ handling identiﬁed in these cells. These biocomputations pointed out the importance of the relative proportion of InsP3 receptor isoforms and the respective role of the different mechanisms responsible for cytosolic Ca2+ clearance in the pattern of [Ca2+]i variations. We have developed a theoretical model of membrane conductances that predicts the variations in membrane potential and extracellular Ca2+ inﬂux. Stimulation of this model by simulated increase in [Ca2+]i predicts membrane depolarisation, but not great enough to trigger a signiﬁcant opening of voltage-dependant Ca2+ channels. This may explain why airway contraction induced by cholinergic stimulation does not greatly depend on extracellular calcium. The development of such models of airway myocytes is important for the understanding of the cellular mechanisms of airway reactivity and their possible modulation by pharmacological agents.
The complete original paper reference is cited below:
Modelling of calcium handling in airway myocytes, Etienne Roux, Penelope J. Noble, Denis Noble and Marko Marhl, 2006, Progress in Biophysics and Molecular Biology , 15, 556-565. (Full text and PDF versions of the article are available to journal subscribers on the Progress in Biophysics and Molecular Biology website.) PubMed ID: 15982722